Reaction class: C2c-C2c:N1a+*-*+O1a:C2b+C6a-C2b+C6a
KEGG reaction class RC03465 (atom-type changes at the reaction centre, the different atoms and the matched atoms)

[Substrate-product pairs]
* 2-Aminomuconate / 2-Hydroxymuconate

[Reactions]
* 2-Aminomuconate + H2O <=> 2-Hydroxymuconate + Ammonia (R11532)

[Orthologs]
* 2-aminomuconate deaminase (2-hydroxymuconate-forming) [EC:3.5.99.11] (K20931)
